A KEGG ortholog group

[Pathways]
* ABC transporters (map02010)

[Diseases]
* Dilated cardiomyopathy (H00294)
* Atrial fibrillation (H00731)
* Cantu syndrome (H02876)
* Intellectual disability and myopathy syndrome (H02924)

[Functional classification]
* KEGG Orthology (KO) > Brite Hierarchies > Protein families: signaling and cellular processes > Transporters
* KEGG Orthology (KO) > Brite Hierarchies > Protein families: signaling and cellular processes > Exosome
* Transporters > ABC transporters, eukaryotic type > ABCC (CFTR/MRP) subfamily > ABCC8, 9 subgroups
* Exosome > Exosomal proteins > Exosomal proteins of other body fluids (saliva and urine)

Name of this ortholog: ATP-binding cassette subfamily C (CFTR/MRP) member 9
KEGG ortholog K05033
Symbol: ABCC9, SUR2

[Genes in model organisms]
* Homo sapiens (human): ABCC9
* Mus musculus (house mouse): Abcc9
* Rattus norvegicus (rat): Abcc9
* Danio rerio (zebrafish): abcc9

[Cross-references]
* TC: 3.A.1.208

[References]
* Aguilar-Bryan L et al. Toward understanding the assembly and structure of KATP channels. Physiol Rev 78:227-45 (1998) PMID:9457174
* Babenko AP et al. Reconstituted human cardiac KATP channels: functional identity with the native channels from the sarcolemma of human ventricular cells. Circ Res 83:1132-43 (1998) PMID:9831708
